Transfer of glycylpeptide N-tetradecanoyl group: reactions of human microbiome metabolites

Source: MiMeDB, the Microbial Metabolites Database

Reactions (main precursor => main product):
Tetradecanoyl-CoA => Hydrogen Ion; enzyme: Glycylpeptide N-tetradecanoyltransferase; found in 20 microbes, among them Schizosaccharomyces pombe, Candida glabrata, Cryptococcus neoformans, Saccharomyces cerevisiae, Candida albicans, Histoplasma capsulatum, Fusarium graminearum, Ustilago maydis, Debaryomyces hansenii, Yarrowia lipolytica, Kluyveromyces lactis, Eremothecium gossypii, Neurospora crassa, Aspergillus nidulans, Aspergillus fumigatus; source RHEA
Tetradecanoyl-CoA => Hydrogen Ion; enzyme: Glycylpeptide N-tetradecanoyltransferase; found in 1 microbe, among them Saccharomyces cerevisiae; source RHEA